IL15RA+IL2RB+IL2RG
Organism: Homo sapiens
Identifier: complex of P14784_P31785_Q13261

Regulation collected from pathway and interaction resources:
- IL15 (Interleukin-15) acts on IL15RA+IL2RB+IL2RG [CellChatDB, ICELLNET; PMID 15546386, 8026467]

Intercellular roles and location: cell surface, extracellular, plasma membrane transmembrane, receptor, transmembrane